Pathway figure: Akt-mTORC1 signaling and the activation of M2 macrophages
Paper: Metabolism fine-tunes macrophage activation. AnnMarie Torres, et al. eLife. 2016;5:e14354. PMC4769164, F1

Caption: When the cytokine interleukin 4 (IL-4) stimulates its receptor (labeled IL-4R), it leads to the induction of at least two signaling pathways, including one involving Akt and mTORC1. Covarrubias et al. found that this pathway promotes the activation of an enzyme called Acly that converts citrate in the cytoplasm (shaded orange) into acetyl-CoA, which supplies the acetyl groups that are involved (via the modification of histones) in the expression of the genes that regulate the activation of M2 macrophages. These genes are involved in cell proliferation and chemokine production. The same pathway also promotes glucose uptake, glycolysis, and the production of acetyl-CoA. The increased levels of fatty acid oxidation in M2 macrophages also lead to more acetyl-CoA in mitochondria (shaded blue). It is possible that this acetyl-CoA is then converted to citrate via the TCA cycle and exported to the cytoplasm. Acly: ATP-citrate lyase;TCA cycle: tricarboxylic acid cycle.
